MNXR185233: reaction in the MetaNetX namespace

Reaction: 2 glutathione + S-sulfo-L-cysteine = sulfite + L-cysteine
Not balanced or not checked.
Compounds:
- glutathione (MNXM490899; chebi:57925), C10H16N3O6S, charge -1, SMILES [NH3+][C@@H](CCC(=O)N[C@@H](CS)C(=O)NCC(=O)[O-])C(=O)[O-]
- S-sulfo-L-cysteine (MNXM732924; chebi:62225), C3H6NO5S2, charge -1, SMILES [NH3+][C@@H](CSS(=O)(=O)[O-])C(=O)[O-]
- sulfite (MNXM726339; chebi:17359), O3S, charge -2, SMILES O=S([O-])[O-]
- L-cysteine (MNXM738068; chebi:35235), C3H7NO2S, charge 0, SMILES [NH3+][C@@H](CS)C(=O)[O-]

The same reaction in each source database:
- ModelSEED rxn43561: 2 GSH + L-Selenocysteine = H+ + Sulfite + L-Cysteine
